Biochemical pathways for the synthesis of sucrose, trehalose (OtsAB pathway, used only by Crocosphaera watsonii in cyanobacteria), glucosylglycerol (GG) and glucosylglycerate (GGA)
Salt Acclimation of Cyanobacteria and Their Application in Biotechnology. Nadin Pade, et al. Life (Basel). 2015 Mar;5(1):25-49. PMC4390839, F1
